Type: metabolite

Targets:
BLT2 receptor [LTB4R2] (agonist, partial agonist; pEC50 7.5; human; PMID 11278893)
GPR31 [Gpr31c] (agonist, full agonist, selective; pEC50 9.6; mouse; PMID 21712392)

Ligand: 12S-HETE